# GDP-alpha-D-mannose:2-O-(beta-D-mannosyl)-bis(myo-inositol) 1,3'-phosphate 2-beta-D-mannosyltransferase
KEGG reaction R12340

[Equation]
GDP-mannose + 2-O-(beta-D-Mannosyl)-bis(myo-inositol) 1,3'-phosphate <=> GDP + 2-O-(beta-D-Mannosyl-(1->2)-beta-D-mannosyl)-bis(myo-inositol) 1,3'-phosphate

[Compounds]
- GDP (C00035, C10H15N5O11P2)
- GDP-mannose (C00096, C16H25N5O16P2)
- 2-O-(beta-D-Mannosyl-(1->2)-beta-D-mannosyl)-bis(myo-inositol) 1,3'-phosphate (C22089, C24H43O24P)
- 2-O-(beta-D-Mannosyl)-bis(myo-inositol) 1,3'-phosphate (C22090, C18H33O19P)

[Substrate-product pairs]
- 2-O-(beta-D-Mannosyl-(1->2)-beta-D-mannosyl)-bis(myo-inositol) 1,3'-phosphate / 2-O-(beta-D-Mannosyl)-bis(myo-inositol) 1,3'-phosphate (RC00049)

[Enzymes]
- GDP-mannose:di-myo-inositol-1,3'-phosphate beta-1,2-mannosyltransferase (EC 2.4.1.361)

[Comment]
- the second step of the two-step reaction (see R12338, R12339+R12340)
